# Itga11
Organism: Mus musculus
Protein name: Integrin alpha-11

Ligands in cell-cell communication lists:
1. Col1a1 (Collagen alpha-1(I) chain): listed by Cain 2020, ConnectomeDB2025, NicheNet v1, Skelly 2018; inferred from the human pair; PMID 10464311
2. Col1a2 (Collagen alpha-2(I) chain): listed by Cain 2020, ConnectomeDB2025, Skelly 2018; inferred from the human pair; PMID 10464311, 30632962
3. Clec11a (C-type lectin domain family 11 member A): listed by ConnectomeDB2025, LIANA mouse consensus; inferred from the human pair; PMID 30632962
4. Col13a1 (Collagen alpha-1(XIII) chain): listed by ConnectomeDB2025; inferred from the human pair; PMID 33306155
5. Col2a1 (Collagen alpha-1(II) chain): listed by NicheNet v1
6. Itgb1 (Integrin beta-1): listed by NicheNet v1; predicted